sialic acid binding Ig-like lectin 7
KEGG ortholog K06739
Symbol: SIGLEC7, CD328

Genes in model organisms:
- Homo sapiens (human): SIGLEC7
